Ortholog: diguanylate cyclase
KEGG ortholog K21020
Symbol: siaD
EC: 2.7.7.65

Pathways
* Biofilm formation - Pseudomonas aeruginosa (map02025)

Functional classification
* Enzymes > 2. Transferases > 2.7  Transferring phosphorus-containing groups > 2.7.7  Nucleotidyltransferases > 2.7.7.65  diguanylate cyclase

Genes in model organisms
* Pseudomonas aeruginosa PAO1: PA0169

Cross-references
* COG: COG2199
* GO: 0052621

References
* Klebensberger J et al. SiaA and SiaD are essential for inducing autoaggregation as a specific response to detergent stress in Pseudomonas aeruginosa. Environ Microbiol 11:3073-86 (2009) doi:10.1111/j.1462-2920.2009.02012.x
